Pathway: L-proline biosynthesis
Organism: Nostoc sp. (strain PCC 7120 / SAG 25.82 / UTEX 2576)

Class: Amino-acid biosynthesis

Sub-pathway: L-glutamate 5-semialdehyde from L-glutamate
Step 1 of 2: Glutamate 5-kinase, gene proB (alr3103), UniProt Q8YSI2, EC 2.7.2.11
  L-glutamate + ATP = L-glutamyl 5-phosphate + ADP [RHEA:14877]
  Location: Cytoplasm
  Function: Catalyzes the transfer of a phosphate group to glutamate to form L-glutamate 5-phosphate.
  Evidence for the pathway: by sequence model
Step 2 of 2: Gamma-glutamyl phosphate reductase, gene proA (all2166), UniProt Q8YV15, EC 1.2.1.41
  L-glutamate 5-semialdehyde + phosphate + NADP(+) = L-glutamyl 5-phosphate + NADPH + H(+) [RHEA:19541]
  Location: Cytoplasm
  Evidence for the pathway: by sequence model
